# Olfactory receptors, family 6
Organism: Homo sapiens
Source: HGNC, mainclass

Members (30):
1. OR6A2, OR6B1, OR6B2, OR6B3, OR6C1, OR6C2, OR6C3, OR6C4, OR6C6, OR6C65, OR6C68, OR6C70, OR6C74, OR6C75, OR6C76, OR6F1, OR6J1, OR6K2, OR6K3, OR6K6, OR6M1, OR6N1, OR6N2, OR6P1, OR6Q1, OR6S1, OR6T1, OR6V1, OR6X1, OR6Y1